Complex: Endoplasmic reticulum membrane complex, EMC9 variant
Organism: Mus musculus
Complex Portal accession: CPX-5883
Also called: ER membrane protein complex; EMC protein complex
Assembly: Heterononamer

Insertase complex required for the post-translational integration of tail-anchored proteins and co-translational insertion of some multi-pass membrane proteins into the endoplasmic reticulum membrane. The complex reduces the energetic cost of insertion by inducing a local thinning of the membrane by approximately 10A, thus decreasing the distance that a substrate's soluble lumenal domain must travel through the hydrophobic bilayer, and also by creating a positively charged patch in the bilayer.

Properties: The EMC extends approximately 200 x 70 x 100 A and has a membrane spanning region composed of twelve hydrophobic transmembrane helices, nine of which form the central ordered core; a basket-shaped hydrophobic vestibule cytosolic region anchored by Emc2 and 8; and an L-shaped lumenal region comprised of Emc1, 4, 7, and 10. The Emc2-8 vestibule can bind to a substrate's transmembrane domain and leads to a lumenally-sealed, lipid-exposed intramembrane groove formed by EMC1, 3, 5 and 6.

Gene Ontology: tail-anchored membrane protein insertion into ER membrane (GO:0071816); protein insertion into ER membrane by stop-transfer membrane-anchor sequence (GO:0045050); endoplasmic reticulum membrane (GO:0005789); ER membrane protein complex (GO:0072546); membrane insertase activity (GO:0032977)

Components:
- Emc10 (ER membrane protein complex subunit 10, UniProt Q3TAS6), 1 copy
- Emc1 (ER membrane protein complex subunit 1, UniProt Q8C7X2), 1 copy
- Mmgt1 (ER membrane protein complex subunit 5, UniProt Q8K273), 1 copy
- Emc3 (ER membrane protein complex subunit 3, UniProt Q99KI3), 1 copy
- Emc6 (ER membrane protein complex subunit 6, UniProt Q9CQW0), 1 copy
- Emc2 (ER membrane protein complex subunit 2, UniProt Q9CRD2), 1 copy
- Emc4 (ER membrane protein complex subunit 4, UniProt Q9CZX9), 1 copy
- Emc9 (ER membrane protein complex subunit 9, UniProt Q9DB76), 1 copy
- Emc7 (Endoplasmic reticulum membrane protein complex subunit 7, UniProt Q9EP72), 1 copy

Evidence: biological system reconstruction evidence based on homology evidence used in manual assertion (ECO:0005610)
References: PMID 29242231, PMID 32459176, PMID 22119785, PMID 32439656